MNXR172656: isocitrate lyase

Reaction: D-Isocitrate (MNXM1100078) = succinate (MNXM25) + glyoxylate (MNXM69)
Not balanced or not checked.
Compounds:
- D-Isocitrate (MNXM1100078; sabiorkM:30734)
- succinate (MNXM25; chebi:30031), C4H4O4, charge -2, SMILES O=C([O-])CCC(=O)[O-]
- glyoxylate (MNXM69; chebi:36655), C2HO3, charge -1, SMILES O=CC(=O)[O-]
EC numbers: 4.1.3.1 (isocitrate lyase)

The same reaction in each source database:
- SABIO-RK 14841: D-Isocitrate = Glyoxylate + Succinate
